Data on one enzyme class from the literature (BRENDA) (part 2 of 7)
Reaction: S-methyl-5'-thioadenosine + phosphate = adenine + S-methyl-5-thio-alpha-D-ribose 1-phosphate

Substrates and products:
- 6-amino purine nucleosides are the preferred substrates, substrate specificity; Pyrococcus furiosus [Cacciapuoti 2003]
- 9-[6-deoxy-beta-L-talofuranosyl]-6-methylpurine is a poor substrate for the enzyme; Homo sapiens [Parker 2005]
- PfMTAP is characterized by a broad substrate specificity towards purine nucleosides, with a 20fold higher catalytic efficacy for adenosine and 5'-methylthioadenosine than for inosine and guanosine; Pyrococcus furiosus [Cacciapuoti 2011]
- can not hydrolyze S-adenosylhomocysteine; Arabidopsis thaliana [Park 2009]
- fluorine substitution at the C-2 position of the purine ring increases activity by 50%, whereas substitution with an amino group reduces activity to about one-third of the control; Trypanosoma brucei brucei [Bacchi 1999]
- no activity with S-adenosyl-L-methionine; Saccharolobus solfataricus [Cacciapuoti 1994]
- no activity with S-adenosylhomocysteine; Rattus norvegicus, Saccharolobus solfataricus [Lee 1993, Cacciapuoti 1994]
- replacement of the 6-amino group by an OH-group and of N-7 by a methinic radical results in almost complete loss of activity; Homo sapiens [Zappia 1978]
- specificity in both directions of nucleoside cleavage and nucleoside synthesis; Homo sapiens [Toorchen 1991]
- substrate specificity; Leishmania donovani, Homo sapiens, Saccharolobus solfataricus [Koszalka 1986, Zappia 1978, Cacciapuoti 1994]
- the plant active site is likely less flexible, which may contribute to its reduced efficiency in binding larger substrates. The 5'-alkylthio binding subsite is more constricted in MTAN1; Arabidopsis thaliana [Siu 2008]
- very low activity with cordycepin, Ara-A, tubercidin, guanosine, deoxyguanosine, inosine, deoxyinosine, uridine, deoxyuridine, cytidine, deoxycytidine, and thymidine; Trypanosoma brucei, Trypanosoma brucei TC221 [Vodnala 2016]
- 2',3'-dideoxyadenosine + phosphate -> adenine + 2,3-deoxy-D-ribose 1-phosphate (substrate for trypanosomal but not for mammalian enzyme); Trypanosoma brucei brucei [Ghoda 1988]
- 2'-chloro-2'-deoxyadenosine + phosphate -> adenine + 2-chloro-2-deoxy-alpha-D-ribose 1-phosphate; Trypanosoma brucei, Trypanosoma brucei TC221 [Vodnala 2016]
- 2'-deoxy-2'-amino-5'-deoxy-5'-methylthioadenosine + phosphate -> adenine + 2-deoxy-2-amino-5-thio-D-ribose 1-phosphate; Homo sapiens [Kung 2005]
- 2'-deoxy-2'-azido-5'-deoxy-5'-methylthioadenosine + phosphate -> adenine + 2-deoxy-2-azido-5-thio-D-ribose 1-phosphate; Homo sapiens [Kung 2005]
- 2'-deoxy-2-fluoro-5'-deoxy-5'-methylthioadenosine + phosphate -> adenine + 2-deoxy-2-fluoro-5-thio-D-ribose 1-phosphate; Homo sapiens [Kung 2005]
- 2'-deoxy-5'-deoxy-5'-methylthioadenosine + phosphate -> adenine + 2-deoxy-5-thio-D-ribose 1-phosphate; Homo sapiens [Kung 2005]
- 2'-deoxyadenosine + phosphate -> adenine + 2'-deoxy-D-ribose 1-phosphate (the enzyme can use adenosine with the same efficiency as 5'-deoxy-5'-methylthioadenosine); Schistosoma mansoni [Torini 2016]
- 2'-deoxyadenosine + phosphate -> adenine + 2-deoxy-D-ribose 1-phosphate; Leishmania donovani [Koszalka 1986]
- 2'-deoxyadenosine + phosphate -> adenine + 2-deoxy-D-ribose 1-phosphate (substrate for trypanosomal but not for mammalian enzyme); Trypanosoma brucei brucei [Ghoda 1988]
- 2'-deoxyadenosine + phosphate <=> adenine + 2-deoxy-D-ribose 1-phosphate (low activity); Homo sapiens [Fabianowska-Majewska 1994]
- 2'-fluoro-2'-deoxyadenosine + phosphate -> adenine + 2'-fluoro-2'-deoxy-D-ribose 1-phosphate; Trypanosoma brucei, Trypanosoma brucei TC221 [Vodnala 2016]
- 2-amino-5'-deoxy-5'-(hydroxyethylthio)adenosine + phosphate -> 2-aminoadenosine + 5-hydroxyethylthio-D-ribose 1-phosphate (28% activity compared to 5'-methyladenosine or 5'-deoxy-5'-(hydroxyethylthio)adenosine); Trypanosoma brucei brucei [Bacchi 1999]
- 2-chloro-2'-deoxyadenosine + phosphate <=> 2-chloroadenine + 2-deoxy-D-ribose 1-phosphate; Homo sapiens [Fabianowska-Majewska 1994]
- 2-chloro-5'-O-methyl-2'-deoxyadenosine + phosphate <=> 2-chloroadenine + 5-O-methyl-2-deoxy-D-ribose 1-phosphate; Homo sapiens [Fabianowska-Majewska 1994]
- 2-chloroadenosine + phosphate <=> 2-chloroadenine + D-ribose 1-phosphate; Homo sapiens [Fabianowska-Majewska 1994]
- 2-fluoro-5'-deoxy-5'-(hydroxyethylthio)adenosine + phosphate -> 2-fluoroadenosine + 5-hydroxyethylthio-D-ribose 1-phosphate (149% activity compared to 5'-methyladenosine or 5'-deoxy-5'-(hydroxyethylthio)adenosine); Trypanosoma brucei brucei [Bacchi 1999]
- 3'-deoxy-5'-deoxy-5'-methylthioadenosine + phosphate -> adenine + 3-deoxy-5-thio-D-ribose 1-phosphate; Homo sapiens [Kung 2005]
- 3'-deoxyadenosine + phosphate -> adenine + 3-deoxy-D-ribose 1-phosphate (substrate for trypanosomal but not for mammalian enzyme); Trypanosoma brucei brucei [Ghoda 1988]
- 5'-butylthioadenosine + phosphate -> adenine + 5-butylthio-D-ribose 1-phosphate (24% relative activity); Arabidopsis thaliana [Siu 2008]
- 5'-butylthioadenosine + phosphate -> adenine + 5-butylthio-D-ribose 1-phosphate (25% relative activity); Arabidopsis thaliana [Siu 2008]
- 5'-chloroadenosine + phosphate -> adenine + 5-deoxy-5-chloro-D-ribose 1-phosphate (13% relative activity); Arabidopsis thaliana [Siu 2008]
- 5'-chloroadenosine + phosphate -> adenine + 5-deoxy-5-chloro-D-ribose 1-phosphate (4% relative activity); Arabidopsis thaliana [Siu 2008]
- 5'-deoxy-5'-(1,3-thiazol)-2-yl-sulfanyladenosine + phosphate -> adenine + 5-(1,3-thiazol-2-yl)thio-D-ribose 1-phosphate; Homo sapiens [Kung 2005]
- 5'-deoxy-5'-(2-(pyridin-2-yl)ethyl)-thioadenosine + phosphate -> adenine + 5-ethylthio-D-ribose 1-phosphate; Homo sapiens [Kung 2005]
- 5'-deoxy-5'-(2-methylbutyl)-thioadenosine + phosphate -> adenine + 5-(2-methylbutyl)thio-D-ribose 1-phosphate; Homo sapiens [Kung 2005]
- 5'-deoxy-5'-(2-methylphenyl)-thioadenosine + phosphate -> adenine + 5-(2-methylphenyl)thio-D-ribose 1-phosphate; Homo sapiens [Kung 2005]
- 5'-deoxy-5'-(3-methylphenyl)-thioadenosine + phosphate -> adenine + 5-(3-methylphenyl)thio-D-ribose 1-phosphate; Homo sapiens [Kung 2005]
- 5'-deoxy-5'-(4-methoxyphenyl)-thioadenosine + phosphate -> adenine + 5-(4-methoxyphenyl)thio-D-ribose 1-phosphate; Homo sapiens [Kung 2005]
- 5'-deoxy-5'-(4-methylphenyl)-thioadenosine + phosphate -> adenine + 5-(4-methylphenyl)thio-D-ribose 1-phosphate; Homo sapiens [Kung 2005]
- 5'-deoxy-5'-(phenylethyl)-thioadenosine + phosphate -> adenine + 5-phenylethylthio-D-ribose 1-phosphate; Homo sapiens [Kung 2005]
- 5'-deoxy-5'-(phenylmethyl)-thioadenosine + phosphate -> adenine + 5-phenylmethylthio-D-ribose 1-phosphate; Homo sapiens [Kung 2005]
- 5'-deoxy-5'-(quinolin-2-yl)-sulfanyladenosine + phosphate -> adenine + 5-(quinolin-2-yl)thio-D-ribose 1-phosphate; Homo sapiens [Kung 2005]
- 5'-deoxy-5'-[4-(trifluoromethyl)phenyl]-thioadenosine + phosphate -> adenine + 5-[4-(trifluoromethyl)phenyl]thio-D-ribose 1-phosphate; Homo sapiens [Kung 2005]
- 5'-deoxy-5'-butylthioadenosine + phosphate -> adenine + 5-butylthio-D-ribose 1-phosphate; Homo sapiens [Kung 2005]
- 5'-deoxy-5'-cyclohexyl-thioadenosine + phosphate -> adenine + 5-cyclohexylthio-D-ribose 1-phosphate; Homo sapiens [Kung 2005]
- 5'-deoxy-5'-cyclopentyl-thioadenosine + phosphate -> adenine + 5-cyclopentylthio-D-ribose 1-phosphate; Homo sapiens [Kung 2005]
- 5'-deoxy-5'-ethylthioadenosine + phosphate -> adenine + 5-ethylthio-D-ribose 1-phosphate; Homo sapiens [Kung 2005]
- 5'-deoxy-5'-hydroxyethylthioadenosine + phosphate -> adenine + 5-(2-hydroxyethyl)thio-D-ribose 1-phosphate; Homo sapiens [Kung 2005]
- 5'-deoxy-5'-imidazol-2-yl-sulfanyladenosine + phosphate -> adenine + 5-(imidazol-2-yl)thio-D-ribose 1-phosphate; Homo sapiens [Kung 2005]
- 5'-deoxy-5'-isobutylthioadenosine + phosphate -> adenine + 5-isobutylthio-D-ribose 1-phosphate; Homo sapiens [Kung 2005]
- 5'-deoxy-5'-isopentylthioadenosine + phosphate -> adenine + 5-isopentylthio-D-ribose 1-phosphate; Homo sapiens [Kung 2005]
- 5'-deoxy-5'-methyl-thioadenosine + phosphate -> adenine + 5-methylthio-D-ribose 1-phosphate; Homo sapiens [Kung 2005]
- 5'-deoxy-5'-methylthioadenosine + phosphate -> adenine + 5-methylthio-D-ribose 1-phosphate; Rattus norvegicus, Homo sapiens, Bos taurus, Sus scrofa, Rattus norvegicus Wistar, Saccharolobus solfataricus, Saccharolobus solfataricus P2 [Lee 1993, White 1982, Della Ragione 1990, Nobori 1996, Slominska 2000, Bagarolo 2015]
- 5'-deoxy-5'-methylthioadenosine + phosphate -> adenine + 5-methylthio-D-ribose 1-phosphate (substrate-induced conformational change involving Glu163, which is located at the interface between subunits and swings in toward the active site upon nucleoside binding); Saccharolobus solfataricus [Appleby 2001]
- 5'-deoxy-5'-methylthioadenosine + phosphate -> adenine + 5-methylthio-D-ribose 1-phosphate (the transition state is stabilized in different ways for 6-amino versus 6-oxo substrates); Saccharolobus solfataricus [Appleby 2001]
- 5'-deoxy-5'-methylthioadenosine + phosphate <=> adenine + 5-methylthio-D-ribose 1-phosphate; Mus musculus [Savarese 1981]
- 5'-deoxy-5'-methylthioadenosine + phosphate <=> adenine + 5-methylthio-D-ribose 1-phosphate (sugar specificity); Homo sapiens [Appleby 1999]
- 5'-deoxy-5'-phenyl-thioadenosine + phosphate -> adenine + 5-phenylthio-D-ribose 1-phosphate; Homo sapiens [Kung 2005]
- 5'-deoxy-5'-phenylmethylene-adenosine + phosphate -> adenine + 5-deoxy-5-phenylmethylene-D-ribose 1-phosphate; Homo sapiens [Kung 2005]
- 5'-deoxy-5'-pyridin-2-yl-sulfanyladenosine + phosphate -> adenine + 5-(pyridin-2-yl)thio-D-ribose 1-phosphate; Homo sapiens [Kung 2005]
- 5'-deoxy-5'-pyridin-4-yl-sulfanyladenosine + phosphate -> adenine + 5-(pyridin-4-yl)thio-D-ribose 1-phosphate; Homo sapiens [Kung 2005]
- 5'-deoxy-5'-tert-butylthioadenosine + phosphate -> adenine + 5-tert-butylthio-D-ribose 1-phosphate; Homo sapiens [Kung 2005]
- 5'-deoxy-5'phenylaminoadenosine + phosphate -> adenine + 5-deoxy-5-phenylamino-D-ribose 1-phosphate; Homo sapiens [Kung 2005]
- 5'-deoxy-adenosine + phosphate -> adenine + 5-thio-D-ribose 1 phosphate; Homo sapiens [Kung 2005]
- 5'-deoxyadenosine + phosphate -> adenine + 5-deoxy-D-ribose 1-phosphate; Leishmania donovani, Homo sapiens [Koszalka 1986, Lubin 2009]
- 5'-deoxyadenosine + phosphate <=> adenine + 5-deoxy-D-ribose 1-phosphate; Homo sapiens [Fabianowska-Majewska 1994]
- 5'-deoxyadenosine + phosphate <=> adenine + 5-deoxy-D-ribose 1-phosphate (phosphate-dependent); Mus musculus [Savarese 1981]
- 5'-ethylthioadenosine + phosphate -> adenine + 5-ethylthio-D-ribose 1-phosphate; Rattus norvegicus [Ferro 1979]
- 5'-ethylthioadenosine + phosphate -> adenine + 5-ethylthio-D-ribose 1-phosphate (40% relative activity); Arabidopsis thaliana [Siu 2008]
- 5'-ethylthioadenosine + phosphate -> adenine + 5-ethylthio-D-ribose 1-phosphate (42% relative activity); Arabidopsis thaliana [Siu 2008]
- 5'-ethylthioadenosine + phosphate -> adenine + 5-ethylthio-D-ribose 1-phosphate (60% of the activity with 5'-methylthioadenosine); Homo sapiens [Zappia 1978]
- 5'-iodo-5'-deoxyadenosine + phosphate <=> adenine + 5-iodo-5-deoxy-D-ribose 1-phosphate; Homo sapiens [Fabianowska-Majewska 1994]
- 5'-iodoadenosine + phosphate -> adenine + 5-deoxy-5-iodo-D-ribose 1-phosphate (17% relative activity); Arabidopsis thaliana [Siu 2008]
- 5'-iodoadenosine + phosphate -> adenine + 5-deoxy-5-iodo-D-ribose 1-phosphate (28% relative activity); Arabidopsis thaliana [Siu 2008]
- 5'-isobutylthioadenosine + phosphate -> adenine + 5-isobutylthio-D-ribose 1-phosphate (17% relative activity); Arabidopsis thaliana [Siu 2008]
- 5'-isobutylthioadenosine + phosphate -> adenine + 5-isobutylthio-D-ribose 1-phosphate (32% relative activity); Arabidopsis thaliana [Siu 2008]
- 5'-isobutylthioadenosine + phosphate -> adenine + 5-isobutylthio-D-ribose 1-phosphate (97% of the reaction with 5'-methylthioadenosine); Caldariella acidophila [Carteni'-Farina 1979, Zappia 1983]
- 5'-isobutylthioinosine + phosphate -> hypoxanthine + 5-isobutylthio-D-ribose 1-phosphate (8.1% of the reaction with 5'-methylthioadenosine); Caldariella acidophila [Carteni'-Farina 1979, Zappia 1983]
- 5'-methylselenoadenosine + phosphate -> adenine + 5-methylseleno-D-ribose 1-phosphate (95% of the activity with 5'-methylthioadenosine); Homo sapiens [Zappia 1978]
- 5'-methylthioadenosine + phosphate -> adenine + 5-methylthio-D-ribose 1-phosphate; Caldariella acidophila, Rattus norvegicus, Drosophila melanogaster, Bos taurus, Homo sapiens, Saccharolobus solfataricus, Pyrococcus furiosus, Saccharomyces cerevisiae, Escherichia coli, Escherichia coli O157:H7 EDL933, Arabidopsis thaliana, Mus musculus [Carteni'-Farina 1979, Garbers 1978, Shugart 1981, Zappia 1983, Ferro 1979, Della Ragione 1990, Della Ragione 1996, Nobori 1996, Yu 1997, Cacciapuoti 1999, Cacciapuoti 2003, Behrmann 2003, Singh 2004, Cacciapuoti 2004, Cacciapuoti 2005, Subhi 2003, Evans 2004, Williamson 2007, Miyazaki 2007, Basu 2007, Watanabe 2008, Gutierrez 2009, Oh 2008, Kadariya 2009, Lubin 2009]
- 5'-methylthioadenosine + phosphate -> adenine + 5-methylthio-D-ribose 1-phosphate (100% relative activity); Arabidopsis thaliana [Siu 2008]
- 5'-methylthioadenosine + phosphate -> adenine + 5-methylthio-D-ribose 1-phosphate (5'-methylthioadenosine and adenine form ternary complexes with the enzyme only in presence of phosphate and methylthioribose 1-phosphate, respectively); Saccharolobus solfataricus [Cacciapuoti 2001]
- 5'-methylthioadenosine + phosphate -> adenine + 5-methylthio-D-ribose 1-phosphate (adenine-bound MTAN1 is exclusively in its closed form, substantial conformational changes occur in this region during the enzymatic reaction. Residues Met35, Val90, Leu181, Met201, Phe237 and Ile143', Ile145' and Phe148' in a neighboring MTAN1 monomer bind adenine via hydrophobic and van der Waals interactions. The hydrophobic side chains Phe237 and Leu181 show structural perturbations that provide the flexible accommodation of the adenine ring. The carboxylic side chain of Asp225 hydrogen bonds with nitrogen atoms in the adenine ring, therefore being key determinant for the adenine base. The side chain Thr116 and backbone Gly118 also interact with the adenine molecule); Arabidopsis thaliana [Park 2009]
- 5'-methylthioadenosine + phosphate -> adenine + 5-methylthio-D-ribose 1-phosphate (binding of phosphate and 5-methylthioribose 1-phosphate to the enzyme induces a conformational transition that stabilizes the folded structure of the enzyme); Saccharolobus solfataricus [Cacciapuoti 2001]
- 5'-methylthioadenosine + phosphate -> adenine + 5-methylthio-D-ribose 1-phosphate (completely dependent on phosphate); Rattus norvegicus, Homo sapiens, Trypanosoma brucei brucei [Pegg 1969, Zappia 1978, Bacchi 1999]
- 5'-methylthioadenosine + phosphate -> adenine + 5-methylthio-D-ribose 1-phosphate (hydrolysis of 5'-methylthioadenosine predominates despite MTAN2 possessing both 5'-methylthioadenosine and S-adenosylhomocysteine hydrolysis activity. MTAN2 binds 5'-methylthioadenosine approximately 6fold higher than S-adenosylhomocysteine. Residues between 216 and 225 in MTAN2 contain conformational differences representing an open conformation when compared with MTAN1. The side chains Met22, Val78, Met168, Met188, Phe224 along with Ile130', Val132' and Leu135' in a neighboring MTAN2 monomer bind adenine via hydrophobic and van der Waals interactions. The hydrophobic side chains Phe224 and Met168 show structural perturbations that provide the flexible accommodation of the adenine ring. The carboxylic side chain of Asp211 hydrogen bonds with nitrogen atoms in the adenine ring, therefore being key determinant for the adenine base. The side chain Thr103 and backbone Gly105 also interact with the adenine molecule); Arabidopsis thaliana [Park 2009]
- 5'-methylthioadenosine + phosphate -> adenine + 5-methylthio-D-ribose 1-phosphate (structural comparison of MTA phosphorylase and MTA/AdoHcy nucleosidase explains substrate preferences and identifies regions exploitable for inhibitor design); Homo sapiens [Lee 2004]
- 5'-methylthioadenosine + phosphate -> adenine + S-methyl-5-thio-alpha-D-ribose 1-phosphate; Mycobacterium tuberculosis [Buckoreelall 2012]
- 5'-methylthioadenosine + phosphate <=> adenine + 5-methylthio-D-ribose 1-phosphate; Trypanosoma brucei brucei, Mus musculus, Drosophila melanogaster, Homo sapiens [Ghoda 1988, Savarese 1981, Shugart 1979, Della Ragione 1986, Fabianowska-Majewska 1994, Fernandez-Irigoyen 2008]
- 5'-methylthioadenosine + phosphate <=> adenine + 5-methylthio-D-ribose 1-phosphate (5'-methylthioadenosine is the best substrate); Leishmania donovani [Koszalka 1986]
- 5'-methylthioadenosine + phosphate <=> adenine + 5-methylthio-D-ribose 1-phosphate (preferred direction of reaction is temperature-dependent); Leishmania donovani [Koszalka 1986]
- 5'-methylthioadenosine + phosphate => adenine + 5-methylthio-D-ribose 1-phosphate (the [3'-2H] kinetic isotope effect is consistent with a unique H3'-endo-exo configuration and 3'-hydroxyl polarization without full ionization at the MTAN transition state. The MTAN transition state is a fully dissociative (SN1), ribooxacarbenium-like structure with its C1'-N9 distance larger than 3.2 A. The ribosyl moiety adopts a H3'-endo-exo transition conformation, and the 3'-OH residue is partially polarized by the adjacent carboxylate with a hydrogen bond distance of 2.83 A. The MTAN transition state has a geometry between the unrestrained H3'-endo 5'-methylthioadenosine substrate and a fully developed 3'-exo ribooxacarbenium ion); Streptococcus pneumoniae [Luo 2008]
- 5'-methylthioinosine + phosphate -> hypoxanthine + 5-methylthio-alpha-D-ribose 1-phosphate; Caldariella acidophila [Zappia 1983]
- 5'-methylthioinosine + phosphate -> hypoxanthine + 5-methylthio-alpha-D-ribose 1-phosphate (8.8% of the reaction with 5'-methylthioadenosine); Caldariella acidophila [Carteni'-Farina 1979]
- 5'-methylthioinosine + phosphate -> hypoxanthine + 5-methylthio-alpha-D-ribose 1-phosphate (8.9% of the reaction with 5'-methylthioadenosine); Homo sapiens [Zappia 1978]
- 5'-n-butylthioadenosine + phosphate -> adenine + 5-n-butylthio-D-ribose 1-phosphate (93.3% of the reaction with 5'-methylthioadenosine); Caldariella acidophila [Carteni'-Farina 1979, Zappia 1983]
- 5'-n-propylthioadenosine + phosphate -> adenine + 5-n-propylthio-D-ribose 1-phosphate; Rattus norvegicus [Ferro 1979]
- 5'-phenyladenosine + phosphate -> adenine + 5-phenyl-D-ribose 1-phosphate; Homo sapiens [Kung 2005]
- 5'-phenylthioadenosine + phosphate -> adenine + 5-phenylthio-D-ribose 1-phosphate (12% relative activity); Arabidopsis thaliana [Siu 2008]
- 5'-phenylthioadenosine + phosphate -> adenine + 5-phenylthio-D-ribose 1-phosphate (39% relative activity); Arabidopsis thaliana [Siu 2008]
- 5-deoxy-5-methylthioadenosine + phosphate -> adenine + 5'-deoxy-5'-methyl-thio-D-ribose-1-phosphate; Aeropyrum pernix [Schollmeyer 2023]
- 6-methylpurine 2'-deoxyribonucleoside + phosphate -> 6-methylpurine + 2-deoxy-D-ribose 1-phosphate (substrate for trypanosomal but not for mammalian enzyme); Trypanosoma brucei brucei [Ghoda 1988]
- 9-[2-deoxy-beta-D-ribofuranosyl]-6-methylpurine + phosphate -> ? (a toxic prodrug, 5% of the activity with S-methyl-5'-thioadenosine); Homo sapiens [Parker 2005]
- 9-[6-deoxy-beta-L-talofuranosyl]-2-F-adenine + phosphate -> ? (a toxic prodrug, 23% of the activity with S-methyl-5'-thioadenosine); Homo sapiens [Parker 2005]
- adenosine + phosphate -> adenine + D-ribose 1-phosphate; Homo sapiens, Rattus norvegicus, Sus scrofa, Rattus norvegicus Wistar, Pyrococcus furiosus, Saccharolobus solfataricus, Escherichia coli, Trypanosoma brucei, Trypanosoma brucei TC221 [Slominska 2000, Cacciapuoti 2003, Cacciapuoti 2005, Longshaw 2010, Guan 2011, Vodnala 2016]
- adenosine + phosphate -> adenine + D-ribose 1-phosphate (2.1% activity compared to activity with 5'-methylthioadenosine); Mycobacterium tuberculosis [Buckoreelall 2012]
- adenosine + phosphate -> adenine + D-ribose 1-phosphate (6% relative activity); Arabidopsis thaliana [Siu 2008]
- adenosine + phosphate <=> adenine + D-ribose 1-phosphate; Leishmania donovani, Homo sapiens [Koszalka 1986, Fabianowska-Majewska 1994]
- deoxyadenosine + phosphate -> adenine + deoxy-D-ribose 1-phosphate; Trypanosoma brucei [Vodnala 2016]
- guanosine + phosphate -> guanine + D-ribose 1-phosphate; Pyrococcus furiosus, Saccharolobus solfataricus [Cacciapuoti 2003, Cacciapuoti 2005]
- inosine + phosphate -> hypoxanthine + D-ribose 1-phosphate; Pyrococcus furiosus, Saccharolobus solfataricus [Cacciapuoti 2003, Cacciapuoti 2005]
- inosine + phosphate -> hypoxanthine + D-ribose 1-phosphate (most effective substrate); Saccharolobus solfataricus [Cacciapuoti 1994]
- S-adenosyl-L-homocysteine + phosphate -> ? (0.81% activity compared to activity with 5'-methylthioadenosine); Mycobacterium tuberculosis [Buckoreelall 2012]
- S-adenosylhomocysteine + ? -> ?; Arabidopsis thaliana [Park 2009]
- S-adenosylhomocysteine + phosphate -> ? (14% relative activity); Arabidopsis thaliana [Siu 2008]
- S-methyl-5'-thioadenosine + arsenate -> adenine + S-methyl-5-thio-alpha-D-ribose 1-arsenate (arsenolysis); Homo sapiens [Singh 2006]
- S-methyl-5'-thioadenosine + phosphate -> adenine + S-methyl-5-thio-alpha-D-ribose 1-phosphate; Homo sapiens, Saccharolobus solfataricus [Evans 2005, Porcelli 1997]
- S-methyl-5'-thioadenosine + phosphate -> adenine + S-methyl-5-thio-alpha-D-ribose 1-phosphate (phosphorolysis); Homo sapiens [Singh 2006]

Enzyme: EC 2.4.2.28: S-methyl-5'-thioadenosine phosphorylase.

References:
[Pegg 1969] Pegg, A.E.; Williams-Ashman, H.G. Phosphate-stimulated breakdown of 5'-methylthioadenosine by rat ventral prostate (1969), Biochem. J., 115, 241-247.
[Carteni'-Farina 1979] Carteni'-Farina, M.; Oliva, A.; Romeo, G.; Napolitano, G.; De Rosa, M.; Gambacorta, A.; Zappia, V. 5'-Methylthioadenosine phosphorylase from Caldariella acidophila. Purification and properties (1979), Eur. J. Biochem., 101, 317-324.
[Garbers 1978] Garbers, D.L. Demonstration of 5'-methylthioadenosine phosphorylase activity in various rat tissues. Some properties of the enzyme from rat lung (1978), Biochim. Biophys. Acta, 523, 82-93.
[Lee 1993] Lee, S.H.; Cho, Y.D. Purification and properties of 5'-deoxy-5'methylthioadenosine phosphorylase from rat spleen (1993), Korean Biochem. J., 26, 433-439.
[Toorchen 1991] Toorchen, D.; Miller, R.L. Purification and characterization of 5'-deoxy-5'-methylthioadenosine (MTA) phosphorylase from human liver (1991), Biochem. Pharmacol., 41, 2023-2030.
[Ghoda 1988] Ghoda, L.Y.; Savarese, T.M.; Northup, C.H.; Parks, R.E.; Garofalo, J.; Katz, L.; Ellenbogen, B.B.; Bacchi, C.J. Substrate specificities of 5'-deoxy-5'-methylthioadenosine phosphorylase from Trypanosoma brucei brucei and mammalian cells (1988), Mol. Biochem. Parasitol., 27, 109-118.
[Koszalka 1986] Koszalka, G.W.; Krenitsky, T.A. 5'-Methyladenosine (MTA) phosphorylase from promastigotes of Leishmania donovani (1986), Adv. Exp. Med. Biol., 195B, 559-563.
[White 1982] White, M.W.; Vandenbark, A.A.; Barney, C.L.; Ferro, A.J. Structural analogs of 5'-methylthioadenosine as substrates and inhibitors of 5'-methylthioadenosine phosphorylase and as inhibitors of human lymphocyte transformation (1982), Biochem. Pharmacol., 31, 503-507.
[Shugart 1981] Shugart, L.; Mahoney, L.; Chastain, B. Kinetic studies of Drosophila melanogaster methylthioadenosine nucleoside phosphorylase (1981), Int. J. Biochem., 13, 559-564.
[Savarese 1981] Savarese, T.M.; Crabtree, G.W.; Parks, R.E. 5'-Methylthioadenosine phosphorylase. I. Substrate activity of 5'-deoxyadenosine with the enzyme from Sarcoma 180 cells (1981), Biochem. Pharmacol., 30, 189-199.
[Shugart 1979] Shugart, L.; Tancer, M.; Moore, J. Methylthioadenosine nucleoside phosphorylase activity in Drosophila melangoaster (1979), Int. J. Biochem., 10, 901-904.
[Zappia 1983] Zappia, V.; Carteni-Farina, M.; Romeo, G.; De Rosa, M.; Gambacorta, A. Purification and properties of 5'-methyladenosine phosphorylase from Caldariella acidophila (1983), Methods Enzymol., 94, 355-361.
[Zappia 1978] Zappia, V.; Oliva, A.; Cacciapuoti, G.; Galletti, P.; Mignucci, G.; Carteni-Farina, M. Substrate specificity of 5'-methylthioadenosine phosphorylase from human prostate (1978), Biochem. J., 175, 1043-1050.
[Ferro 1979] Ferro, A.J.; Wrobel, N.C.; Nicolette, J.A. 5-Methylthioribose 1-phosphate: a product of partially purified, rat liver 5'-methylthioadenosine phosphorylase activity (1979), Biochim. Biophys. Acta, 570, 65-73.
[Della Ragione 1986] Della Ragione, F.; Carteni-Farina, M.; Gragnaniello, V.; Schettino, M.I.; Zappia, V. Purification and characterization of 5'-deoxy-5'-methylthioadenosine phosphorylase from human placenta (1986), J. Biol. Chem., 261, 12324-12329.
[Della Ragione 1990] Della Ragione, F.; Oliva, A.; Gragnaniello, V.; Russo, G.L.; Palumbo, R.; Zappia, V. Physicochemical and immunological studies on mammalian 5'-deoxy-5'-methylthioadenosine phosphorylase (1990), J. Biol. Chem., 265, 6241-6246.
[Cacciapuoti 1994] Cacciapuoti, G.; Porcelli, M.; Bertoldo, C.; De Rosa, M.; Zappia, V. Purification and characterization of extremely thermophilic and thermostable 5'-methylthioadenosine phosphorylase from the archaeon Sulfolobus solfataricus. Purine nucleoside phosphorylase activity and evidence for intersubunit disulfide bonds (1994), J. Biol. Chem., 269, 24762-24769.
[Fabianowska-Majewska 1994] Fabianowska-Majewska, K.; Duley, J.; Fairbanks, L.; Simmonds, A.; Wasiak, T. Substrate specificity of methylthioadenosine phosphorylase from human liver (1994), Acta Biochim. Pol., 41, 391-395.
[Della Ragione 1996] Della Ragione, F.; Takabayashi, K.; Mastropietro, S.; Mercurio, C.; Oliva, A.; Russo, G.L.; Della Pietra, V.; Borriello, A.; Nobori, T.; et al. Purification and characterization of recombinant human 5'-methylthioadenosine phosphorylase: definite identification coding cDNA (1996), Biochem. Biophys. Res. Commun., 223, 514-519.
[Nobori 1996] Nobori, T.; Takabayashi, K.; Tran, P.; Orvis, L.; Batova, A.; Yu, A.L.; Carson, D.A. Genomic cloning of methylthioadenosine phosphorylase: a purine metabolic enzyme deficient in multiple different cancers (1996), Proc. Natl. Acad. Sci. USA, 93, 6203-6208.
[Yu 1997] Yu, J.; Batova, A.; Shao, L.e.; Carrera, C.J.; Yu, A.L. Presence of methylthioadenosine phosphorylase (MTAP) in hematopoietic stem/progenitor cells: its therapeutic implication for MTAP (-) malignancies (1997), Clin. Cancer Res., 3, 433-438.
[Cacciapuoti 1999] Cacciapuoti, G.; Fusco, S.; Caiazzo, N.; Zappia, V.; Porcelli, M. Heterologous expression of 5'-methylthioadenosine phosphorylase from the archaeon Sulfolobus solfataricus: characterization of the recombinant protein and involvement of disulfide bonds in thermophilicity and thermostability (1999), Protein Expr. Purif., 16, 125-135.
[Bacchi 1999] Bacchi, C.J.; Goldberg, B.; Rattendi, D.; Gorrell, T.E.; Spiess, A.J.; Sufrin, J.R. Metabolic effects of a methylthioadenosine phosphorylase substrate analog on african trypanosomes (1999), Biochem. Pharmacol., 57, 89-96.
[Appleby 1999] Appleby, T.C.; Erion, M.D.; Ealick, S.E. The structure of human 5'-deoxy-5'-methylthioadenosine phosphorylase at 1.7 A resolution provides insights into substrate binding and catalysis (1999), Structure, 7, 629-641.
[Slominska 2000] Slominska, E.M.; Kalsi, K.K.; Yacoub, M.H.; Smolenski, R.T. The role of 5'-deoxy-5'-methyl thioadenosine phosphorylase in cardiac adenosine breakdown and adenine production (2000), Adv. Exp. Med. Biol., 486, 159-162.
[Cacciapuoti 2001] Cacciapuoti, G.; Servillo, L.; Moretti, M.A.; Porcelli, M. Conformational changes and stabilization induced by phosphate binding to 5'-methylthioadenosine phosphorylase from the thermophilic archaeon Sulfolobus solfataricus (2001), Extremophiles, 5, 295-302.
[Appleby 2001] Appleby, T.C.; Mathews, I.I.; Porcelli, M.; Cacciapuoti, G.; Ealick, S.E. Three-dimensional structure of a hyperthermophilic 5'-deoxy-5'-methylthioadenosine phosphorylase from Sulfolobus solfataricus (2001), J. Biol. Chem., 276, 39232-39242.
[Cacciapuoti 2003] Cacciapuoti, G.; Bertoldo, C.; Brio, A.; Zappia, V.; Porcelli, M. Purification and characterization of 5'-methylthioadenosine phosphorylase from the hyperthermophilic archaeon Pyrococcus furiosus. Substrate specificity and primary structure analysis (2003), Extremophiles, 7, 159-168.
[Behrmann 2003] Behrmann, I.; Wallner, S.; Komyod, W.; Heinrich, P.C.; Schuierer, M.; Buettner, R.; Bosserhoff, A.K. Characterization of methylthioadenosin phosphorylase (MTAP) expression in malignant melanoma (2003), Am. J. Pathol., 163, 683-690.
[Lee 2004] Lee, J.E.; Settembre, E.C.; Cornell, K.A.; Riscoe, M.K.; Sufrin, J.R.; Ealick, S.E.; Howell, P.L. Structural comparison of MTA phosphorylase and MTA/AdoHcy nucleosidase explains substrate preferences and identifies regions exploitable for inhibitor design (2004), Biochemistry, 43, 5159-5169.
[Singh 2004] Singh, V.; Shi, W.; Evans, G.B.; Tyler, P.C.; Furneaux, R.H.; Almo, S.C.; Schramm, V.L. Picomolar transition state analogue inhibitors of human 5'-methylthioadenosine phosphorylase and X-ray structure with MT-immucillin-A (2004), Biochemistry, 43, 9-18.
[Kung 2005] Kung, P.P.; Zehnder, L.R.; Meng, J.J.; Kupchinsky, S.W.; Skalitzky, D.J.; Johnson, M.C.; Maegley, K.A.; Ekker, A.; Kuhn, L.A.; Rose, P.W.; Bloom, L.A. Design, synthesis, and biological evaluation of novel human 5'-deoxy-5'-methylthioadenosine phosphorylase (MTAP) substrates (2005), Bioorg. Med. Chem. Lett., 15, 2829-2833.
[Cacciapuoti 2004] Cacciapuoti, G.; Moretti, M.A.; Forte, S.; Brio, A.; Camardella, L.; Zappia, V.; Porcelli, M. Methylthioadenosine phosphorylase from the archaeon Pyrococcus furiosus. Mechanism of the reaction and assignment of disulfide bonds (2004), Eur. J. Biochem., 271, 4834-4844.
[Cacciapuoti 2005] Cacciapuoti, G.; Forte, S.; Moretti, M.A.; Brio, A.; Zappia, V.; Porcelli, M. A novel hyperthermostable 5'-deoxy-5'-methylthioadenosine phosphorylase from the archaeon Sulfolobus solfataricus (2005), FEBS J., 272, 1886-1899.
[Subhi 2003] Subhi, A.L.; Diegelman, P.; Porter, C.W.; Tang, B.; Lu, Z.J.; Markham, G.D.; Kruger, W.D. Methylthioadenosine phosphorylase regulates ornithine decarboxylase by production of downstream metabolites (2003), J. Biol. Chem., 278, 49868-49873.
[Evans 2004] Evans, G.B.; Furneaux, R.H.; Schramm, V.L.; Singh, V.; Tyler, P.C. Targeting the polyamine pathway with transition-state analogue inhibitors of 5'-methylthioadenosine phosphorylase (2004), J. Med. Chem., 47, 3275-3281.
[Singh 2006] Singh, V.; Schramm, V.L. Transition-state structure of human 5-methylthioadenosine phosphorylase (2006), J. Am. Chem. Soc., 128, 14691-14696.
[Evans 2005] Evans, G.B.; Furneaux, R.H.; Lenz, D.H.; Painter, G.F.; Schramm, V.L.; Singh, V.; Tyler, P.C. Second generation transition state analogue inhibitors of human 5-methylthioadenosine phosphorylase (2005), J. Med. Chem., 48, 4679-4689.
[Parker 2005] Parker, W.B.; Allan, P.W.; Ealick, S.E.; Sorscher, E.J.; Hassan, A.E.; Silamkoti, A.V.; Fowler, A.T.; Waud, W.R.; Secrist, J.A. Design and evaluation of 5-modified nucleoside analogs as prodrugs for an E. coli purine nucleoside phosphorylase mutant (2005), Nucleosides Nucleotides Nucleic Acids, 24, 387-392.
[Siu 2008] Siu, K.K.; Lee, J.E.; Sufrin, J.R.; Moffatt, B.A.; McMillan, M.; Cornell, K.A.; Isom, C.; Howell, P.L. Molecular determinants of substrate specificity in plant 5-methylthioadenosine nucleosidases (2008), J. Mol. Biol., 378, 112-128.
[Williamson 2007] Williamson, R.E.; Darrow, K.N.; Michaud, S.; Jacobs, J.S.; Jones, M.C.; Eberl, D.F.; Maas, R.L.; Liberman, M.C.; Morton, C.C. Methylthioadenosine phosphorylase (MTAP) in hearing: gene disruption by chromosomal rearrangement in a hearing impaired individual and model organism analysis (2007), Am. J. Med. Genet. A, 143A, 1630-1639.
[Fernandez-Irigoyen 2008] Fernandez-Irigoyen, J.; Santamaria, M.; Sanchez-Quiles, V.; Latasa, M.U.; Santamaria, E.; Munoz, J.; Sanchez Del Pino, M.M.; Valero, M.L.; Prieto, J.; Avila, M.A.; Corrales, F.J. Redox regulation of methylthioadenosine phosphorylase in liver cells: molecular mechanism and functional implications (2008), Biochem. J., 411, 457-465.
[Miyazaki 2007] Miyazaki, S.; Nishioka, J.; Shiraishi, T.; Matsumine, A.; Uchida, A.; Nobori, T. Methylthioadenosine phosphorylase deficiency in Japanese osteosarcoma patients (2007), Int. J. Oncol., 31, 1069-1076.
[Basu 2007] Basu, I.; Cordovano, G.; Das, I.; Belbin, T.J.; Guha, C.; Schramm, V.L. A transition state analogue of 5-methylthioadenosine phosphorylase induces apoptosis in head and neck cancers (2007), J. Biol. Chem., 282, 21477-21486.
[Watanabe 2008] Watanabe, F.; Takao, M.; Inoue, K.; Nishioka, J.; Nobori, T.; Shiraishi, T.; Kaneda, M.; Sakai, T.; Yada, I.; Shimpo, H. Immunohistochemical diagnosis of methylthioadenosine phosphorylase (MTAP) deficiency in non-small cell lung carcinoma (2008), Lung Cancer, 63, 39-44.
[Luo 2008] Luo, M.; Schramm, V.L. Ribosyl geometry in the transition state of Streptococcus pneumoniae methylthioadenosine nucleosidase from the 3'-2H kinetic isotope effect (2008), J. Am. Chem. Soc., 130, 11617-11619.
[Gutierrez 2009] Gutierrez, J.A.; Crowder, T.; Rinaldo-Matthis, A.; Ho, M.C.; Almo, S.C.; Schramm, V.L. Transition state analogs of 5'-methylthioadenosine nucleosidase disrupt quorum sensing (2009), Nat. Chem. Biol., 5, 251-257.
[Oh 2008] Oh, S.I.; Park, J.; Yoon, S.; Kim, Y.; Park, S.; Ryu, M.; Nam, M.J.; Ok, S.H.; Kim, J.K.; Shin, J.S.; Kim, K.N. The Arabidopsis calcium sensor calcineurin B-like 3 inhibits the 5'-methylthioadenosine nucleosidase in a calcium-dependent manner (2008), Plant Physiol., 148, 1883-1896.
[Park 2009] Park, E.Y.; Choi, W.S.; Oh, S.I.; Kim, K.N.; Shin, J.S.; Song, H.K. Biochemical and structural characterization of 5-methylthioadenosine nucleosidases from Arabidopsis thaliana (2009), Biochem. Biophys. Res. Commun., 381, 619-624.
[Kadariya 2009] Kadariya, Y.; Yin, B.; Tang, B.; Shinton, S.A.; Quinlivan, E.P.; Hua, X.; Klein-Szanto, A.; Al-Saleem, T.I.; Bassing, C.H.; Hardy, R.R.; Kruger, W.D. Mice heterozygous for germ-line mutations in methylthioadenosine phosphorylase (MTAP) die prematurely of T-cell lymphoma (2009), Cancer Res., 69, 5961-5969.
[Lubin 2009] Lubin, M.; Lubin, A. Selective killing of tumors deficient in methylthioadenosine phosphorylase: a novel strategy (2009), PLoS ONE, 4, e5735.
[Longshaw 2010] Longshaw, A.I.; Adanitsch, F.; Gutierrez, J.A.; Evans, G.B.; Tyler, P.C.; Schramm, V.L. Design and synthesis of potent sulfur-free transition state analogue inhibitors of 5'-methylthioadenosine nucleosidase and 5'-methylthioadenosine phosphorylase (2010), J. Med. Chem., 53, 6730-6746.
[Guan 2011] Guan, R.; Ho, M.C.; Brenowitz, M.; Tyler, P.C.; Evans, G.B.; Almo, S.C.; Schramm, V.L. Entropy-driven binding of picomolar transition state analogue inhibitors to human 5-methylthioadenosine phosphorylase (2011), Biochemistry, 50, 10408-10417.
[Cacciapuoti 2011] Cacciapuoti, G.; Marabotti, A.; Fuccio, F.; Porcelli, M. Unraveling the structural and functional differences between purine nucleoside phosphorylase and 5-deoxy-5-methylthioadenosine phosphorylase from the archaeon Pyrococcus furiosus (2011), Biochim. Biophys. Acta, 1814, 1358-1366.
[Buckoreelall 2012] Buckoreelall, K.; Sun, Y.; Hobrath, J.V.; Wilson, L.; Parker, W.B. Identification of Rv0535 as methylthioadenosine phosphorylase from Mycobacterium tuberculosis (2012), Tuberculosis, 92, 139-147.
[Porcelli 1997] Porcelli, M.; Cacciapuoti, G.; Fusco, S.; Massa, R.; d'Ambrosio, G.; Bertoldo, C.; De Rosa, M.; Zappia, V. Non-thermal effects of microwaves on proteins: thermophilic enzymes as model system (1997), FEBS Lett., 402, 102-106.
[Bagarolo 2015] Bagarolo, M.L.; Porcelli, M.; Martino, E.; Feller, G.; Cacciapuoti, G. Multiple disulfide bridges modulate conformational stability and flexibility in hyperthermophilic archaeal purine nucleoside phosphorylase (2015), Biochim. Biophys. Acta, 1854, 1458-1465.
[Vodnala 2016] Vodnala, M.; Ranjbarian, F.; Pavlova, A.; de Koning, H.P.; Hofer, A. Trypanosoma brucei methylthioadenosine phosphorylase protects the parasite from the antitrypanosomal effect of deoxyadenosine: implications for the pharmacology of adenosine antimetabolites (2016), J. Biol. Chem., 291, 11717-11726.
[Torini 2016] Torini, J.R.; Brandao-Neto, J.; DeMarco, R.; Pereira, H.D. Crystal structure of Schistosoma mansoni adenosine phosphorylase/5'-methylthioadenosine phosphorylase and its importance on adenosine salvage pathway (2016), PLoS Negl. Trop. Dis., 10, e0005178 .
[Schollmeyer 2023] Schollmeyer, J.; Waldburger, S.; Njo, K.; Yehia, H.; Kurreck, A.; Neubauer, P.; Riedel, S.L. Bioprocess development to produce a hyperthermostable S-methyl-5'-thioadenosine phosphorylase in Escherichia coli (2023), Biotechnol. Bioeng., 120, 3322-3334.